Organism: Mycobacterium leprae (strain TN)

Sub-pathway: L-homocysteine from L-cystathionine
Step 1 of 1: Putative cystathionine beta-lyase, gene ML1794, UniProt Q9CBM9, EC 4.4.1.13
  L,L-cystathionine + H2O = L-homocysteine + pyruvate + NH4(+) [RHEA:13965]
  an S-substituted L-cysteine + H2O = a thiol + pyruvate + NH4(+) [RHEA:18121]
  Cofactors: pyridoxal 5'-phosphate

Sub-pathway: L-homoserine from L-aspartate
Step 3 of 3: Homoserine dehydrogenase, gene hom (ML1129), UniProt P46806, EC 1.1.1.3
  L-aspartate 4-semialdehyde + NADPH + H(+) => L-homoserine + NADP(+) [RHEA:15761]
  L-aspartate 4-semialdehyde + NADH + H(+) => L-homoserine + NAD(+) [RHEA:15757]
  Cofactors: a metal cation
  Evidence for the pathway: by similarity

Sub-pathway: L-methionine from L-homocysteine (MetE route)
Step 1 of 1: 5-methyltetrahydropteroyltriglutamate--homocysteine methyltransferase, gene metE (ML0961), UniProt O05564, EC 2.1.1.14
  5-methyltetrahydropteroyltri-L-glutamate + L-homocysteine = tetrahydropteroyltri-L-glutamate + L-methionine [RHEA:21196]
  Cofactors: Zn(2+)
  Evidence for the pathway: by sequence model

Sub-pathway: L-methionine from L-homocysteine (MetH route)
Step 1 of 1: Methionine synthase, gene metH (ML1307), UniProt Q49775, EC 2.1.1.13
  (6S)-5-methyl-5,6,7,8-tetrahydrofolate + L-homocysteine = (6S)-5,6,7,8-tetrahydrofolate + L-methionine [RHEA:11172]
  Cofactors: methylcob(III)alamin, Zn(2+)
  Function: Catalyzes the transfer of a methyl group from methyl-cobalamin to homocysteine, yielding enzyme-bound cob(I)alamin and methionine. Subsequently, remethylates the cofactor using methyltetrahydrofolate (By similarity).

Sub-pathway: O-acetyl-L-homoserine from L-homoserine
Step 1 of 1: Homoserine O-acetyltransferase, gene metXA (ML0682), UniProt O32874, EC 2.3.1.31
  L-homoserine + acetyl-CoA = O-acetyl-L-homoserine + CoA [RHEA:13701]
  Location: Cytoplasm
  Evidence for the pathway: by sequence model

Pathway: L-methionine biosynthesis via de novo pathway (amino-acid biosynthesis) in Mycobacterium leprae (strain TN).
